SynGO synapse annotation of Adgrl3
Organism: Mus musculus
Type: Gene Ontology causal activity model
Rationale: By using conditional Lphn3 KO mice, the authors sparsely express Cre to compare Lphn3 KO primary neurons to adjacent wild type neurons in culture. Loss of Lphn3 leads to a reduction in excitatory postsynaptic density in excitatory synapses (Fig 1D) and not in inhibitory synapses (Fig 1E). This can be rescued by re-expressing Lphn3 but not by re-expressing mutants that block binding of FLRT (4A mutation) or teneurin (ΔLEC mutation) (Fig 4C), known presynaptic partners of Lphn3. This results are confirmed in intact tissue by analyzing spine density in hippocampal neurons sparsely transduced with Cre-GFP virus and filled with biocytin. This reveals that Lphn3 only controls spine density in 2 of the 3 major synaptic hippocampal layers (S. oriens and S. radiatum but not in S. lacunosum-moleculare). In addition, to demonstrate that Lphn3 is a potent inducer of presynaptic excitatory specializations into regions expressing Lphn3, authors use cocultured neurons and HEK cells in an artificial synapse formation assay. HEK cells expressing GFP and Lphn3 show strong vGlut staining, indicating that presynaptic terminals of cultured neurons can synapse into HEK cells that express Lphn3. Control with only GFP expression does not induce any vGlut staining at the HEK cell surface (Fig S9A, S9C).. Experimental description: Mutant Lphn3 conditional mice containing an N-terminal double HA tag were generated by introducing the tag into the coding region of the 3' exon following the exon with the start codon and the sequence encoding for the signal peptide.

Annotated activities:
1. activity of Adgrl3 [cell-based assay, confocal microscopy, immunodetection assay, knockout: PMID 30792275]
   part of: maintenance of postsynaptic specialization structure (occurs in Schaffer collateral - CA1 synapse) [PMID 30792275]

Gene products: Adgrl3